Reaction: 1-hydroxy-all-trans-1,2-dihydro-neurosporene (MNXM1364474) + H2O (WATER) = 1,1'-dihydroxy-1,1',2,2'-tetrahydroneurosporene (MNXM13812)
Mass and charge balanced.
Compounds:
- 1-hydroxy-all-trans-1,2-dihydro-neurosporene (MNXM1364474; chebi:138077), C40H60O, charge 0, SMILES CC(C)=CCC/C(C)=C/CC/C(C)=C/C=C/C(C)=C/C=C/C=C(C)/C=C/C=C(C)/C=C/C=C(\C)CCCC(C)(C)O
- H2O (WATER; mnx:WATER), H2O, charge 0, SMILES [H]O[H]
- 1,1'-dihydroxy-1,1',2,2'-tetrahydroneurosporene (MNXM13812; chebi:138076), C40H62O2, charge 0, SMILES CC(/C=C/C=C(C)/C=C/C=C(\C)CCCC(C)(C)O)=C\C=C\C=C(C)\C=C\C=C(/C)CC/C=C(\C)CCCC(C)(C)O

The same reaction in each source database:
- Rhea: 1,1'-dihydroxy-1,1',2,2'-tetrahydroneurosporene = 1-hydroxy-all-trans-1,2-dihydro-neurosporene + H2O
- ModelSEED: 1,1'-dihydroxy-1,1',2,2'-tetrahydroneurosporene = H2O + Chloroxanthin

Names: RXN-12723.c; carotenoid 1,2-hydratase
EC numbers: 4.2.1.131 (carotenoid 1,2-hydratase)
Source identifiers: Rhea 54148, ModelSEED rxn23131
MetaNetX MNXR198663
